# Talaropentaene
KEGG compound C22894
Also called: (3aS,5E,9E)-3a,6,10-Trimethyl-1-[(2xi,4E,8E)-undeca-5,9-dien-2-yl]-3,3a,4,7,8,11,12-octahydrocyclopenta[11]annulene

Reactions
  all-trans-Hexaprenyl diphosphate <=> Talaropentaene + Diphosphate (R13292, EC 4.2.3.220)
